JAMET_SPGS_5-11-DAY-HYPOCOTYL_MODULATED_UP
Arabidopsis thaliana, PlantGSEA

Up- regulated Secretory Pathway Genes (SPGs) with modulated levels of transcripts in 5- and 11-day-old hypocotyls (File 4 PubmedID:19878582)

Background Plant growth is a complex process involving cell division and elongation. Arabidopsis thaliana hypocotyls undergo a 100-fold length increase mainly by cell elongation. Cell enlargement implicates significant changes in the composition and structure of the cell wall. In order to understand cell wall biogenesis during cell elongation, mRNA profiling was made on half- (active elongation) and fully-grown (after growth arrest) etiolated hypocotyls.Results Transcriptomic analysis was focused on two sets of genes. The first set of 856 genes named cell wall genes (CWGs) included genes known to be involved in cell wall biogenesis. A significant proportion of them has detecTable levels of transcripts (55.5%), suggesting that these processes are important throughout hypocotyl elongation and after growth arrest. Genes encoding proteins involved in substrate generation or in synthesis of polysaccharides, and extracellular proteins were found to have high transcript levels. A second set of 2927 genes labeled secretory pathway genes (SPGs) was studied to search for new genes encoding secreted proteins possibly involved in wall expansion. Based on transcript level, 433 genes were selected. Genes not known to be involved in cell elongation were found to have high levels of transcripts. Encoded proteins were proteases, protease inhibitors, proteins with interacting domains, and proteins involved in lipid metabolism. In addition, 125 of them encoded proteins with yet unknown function. Finally, comparison with results of a cell wall proteomic study on the same material revealed that 48 out of the 137 identified proteins were products of the genes having high or moderate level of transcripts. About 15% of the genes encoding proteins identified by proteomics showed levels of transcripts below background.Conclusion Members of known multigenic families involved in cell wall biogenesis, and new genes that might participate in cell elongation were identified. Significant differences were shown in the expression of such genes in half- and fully-grown hypocotyls. No clear correlation was found between the abundance of transcripts (transcriptomic Data) and the presence of the proteins (proteomic Data) demonstrating (i) the importance of post-transcriptional events for the regulation of genes during cell elongation and (ii) that transcriptomic and proteomic Data are complementary

Authors: Liming Lai and Xijin Ge
Collection: Literature

Genes (45):
AGP10, AGP12, AGP20, AGP22, AT1G04560, AT1G55240, AT1G65720, AT2G05540, AT2G14900, AT2G24040, AT2G31945, AT3G17520, AT3G18280, AT3G45160, AT3G54940, AT4G27290, AT4G38080, AT5G03460, AT5G05960, AT5G14150, AT5G18850, AT5G40960, AT5G43460, AT5G53650, AT5G58375,
BCB, DIN2, GASA3, GASA4, GASA5, GASA6, GC1, GRP9, KTI1, LCR67, M17, MPL1, PDF2.1, PELPK2, PSK2, PSK4, TBL36, TI1, TIN1, USPL1
